Complex: DDX11-RAD21-SMC1A-SMC3 complex
Species: Homo sapiens
Database: CORUM
Functions: sister chromatid cohesion
Cell line: HeLa cells
Purification: coimmunoprecipitation
Reference: PMID 17105772

Subunits (4):
- DDX11 (DEAD/H-box helicase 11): ATP-dependent DNA helicase DDX11
- RAD21 (RAD21 cohesin complex component): Double-strand-break repair protein rad21 homolog
- SMC1A (structural maintenance of chromosomes 1A): Structural maintenance of chromosomes protein 1A
- SMC3 (structural maintenance of chromosomes 3): Structural maintenance of chromosomes protein 3
